Pathway figure: Reminiscence of our research on membrane phospholipids in mammalian cells by using the novel technology
Paper: Reminiscence of our research on membrane phospholipids in mammalian cells by using the novel technology. Yuzuru AKAMATSU. Proc Jpn Acad Ser B Phys Biol Sci. 2012 Dec 11;88(10):536-553. PMC3552046, F9

Caption: Biosynthetic pathway of sphingolipids in mammalian cells.
